MNXR182927: Formate:ferricytochrome-c-553 oxidoreductase

Reaction: CO2 (MNXM13) + Ferrocytochrome c-553 (MNXM731985) = formate (MNXM39) + Ferricytochrome c-553 (MNXM731984)
Not balanced or not checked.

The same reaction in each source database:
- ModelSEED rxn39385 (Formate:ferricytochrome-c-553 oxidoreductase): Formate + Ferricytochrome c-553 = CO2 + Ferrocytochrome c-553
